MNXR120784: reaction in the MetaNetX namespace

Reaction: diphosphate + C27-mycolipanoyl-CoA + AMP = C27-mycolipanoate + ATP + CoA
Mass and charge balanced.
Compounds:
- diphosphate (MNXM11; chebi:33019), HO7P2, charge -3, SMILES [H]OP(=O)([O-])OP(=O)([O-])[O-]
- C27-mycolipanoyl-CoA (MNXM164624; metacycM:CPD-18586), C48H84N7O17P3S, charge -4, SMILES CCCCCCCCCCCCCCCCCC[C@H](C)C[C@H](C)C[C@H](C)C(=O)SCCNC(=O)CCNC(=O)[C@H](O)C(C)(C)COP(=O)([O-])OP(=O)([O-])OC[C@H]1O[C@@H](N2C=NC3=C2N=CN=C3N)[C@H](O)[C@@H]1OP(=O)([O-])[O-]
- AMP (MNXM728294; chebi:456215), C10H12N5O7P, charge -2, SMILES NC1=NC=NC2=C1N=CN2[C@@H]1O[C@H](COP(=O)([O-])[O-])[C@@H](O)[C@H]1O
- C27-mycolipanoate (MNXM164622; metacycM:CPD-18583), C27H53O2, charge -1, SMILES CCCCCCCCCCCCCCCCCC[C@H](C)C[C@H](C)C[C@H](C)C(=O)[O-]
- ATP (MNXM3; chebi:30616), C10H12N5O13P3, charge -4, SMILES NC1=NC=NC2=C1N=CN2[C@@H]1O[C@H](COP(=O)([O-])OP(=O)([O-])OP(=O)([O-])[O-])[C@@H](O)[C@H]1O
- CoA (MNXM727276; chebi:57287), C21H32N7O16P3S, charge -4, SMILES CC(C)(COP(=O)([O-])OP(=O)([O-])OC[C@H]1O[C@@H](N2C=NC3=C2N=CN=C3N)[C@H](O)[C@@H]1OP(=O)([O-])[O-])[C@@H](O)C(=O)NCCC(=O)NCCS
EC numbers: 6.2.1.M2

The same reaction in each source database:
- MetaCyc RXN-17256: C27-mycolipanoate + coenzyme A + ATP = C27-mycolipanoyl-CoA + AMP + diphosphate
- ModelSEED rxn42802: ATP + CoA + 2,4,6-trimethyl-tetracosanoate = PPi + AMP + H+ + 2,4,6-trimethyl-tetracosyl-CoA
